PI3K signaling
KEGG network variation map nt06530, Homo sapiens
Category: Pathway view; Signal transduction

Members:
- GF-RTK-PI3K signaling pathway (N01656): GF -> RTK -> PI3K -> PIP3 -> AKT
- PTEN-PIP3-AKT signaling pathway (N00220): PTEN -| PIP3 -> AKT
- PP2A-AKT signaling pathway (N00355): PP2A -| AKT
- GF-RTK-RAS-PI3K signaling pathway (N01658): GF -> RTK -> GRB2 -> SOS -> RAS -> PI3K -> PIP3 -> AKT
- GPCR-PI3K signaling pathway (N01657): (GPCR+GNB+GNG) -> PI3Kgamma -> PIP3 -> AKT

Cross-references:
- PATH: hsa04151
